Automatic matches of the figure's words to Homo sapiens gene names (unchecked): CBL, FES, SF

Caption: Biosynthetic pathway of oxetanocin-A (1).
Paper: Biosynthesis of Oxetanocin-A Includes a B12-dependent Radical SAM Enzyme Able to Catalyze both Oxidative Ring Contraction and the Demethylation of SAM. Aoshu Zhong, et al. Biochemistry. ;60(7):537-546. PMC7904626, S1
Pathway figure: Biosynthetic pathway of oxetanocin-A (1)
